iSDY_1059: Intracellular demand
Organism: Shigella dysenteriae Sd197
7 reactions.

Boundary reactions, cytosol, leaves the system: P-Cresol; 5'-deoxyribose; Aminoacetaldehyde; S-Adenosyl-4-methylthio-2-oxobutanoate; (2R,4S)-2-methyl-2,3,3,4-tetrahydroxytetrahydrofuran; Oxamate.

Boundary reactions, periplasm, leaves the system: 2 3 2'3' Tetrakis beta hydroxymyristoyl D glucosaminyl 1 6 beta D glucosamine 1 4' bisphosphate.